XMP biosynthesis via de novo pathway in Rhodopirellula baltica (strain DSM 10527 / NCIMB 13988 / SH1)

Class: Purine metabolism

Sub-pathway: XMP from IMP
Step 1 of 1: Inosine-5'-monophosphate dehydrogenase, gene guaB (RB11822), UniProt Q7UJL3, EC 1.1.1.205
  IMP + NAD(+) + H2O = XMP + NADH + H(+) [RHEA:11708]
  Cofactors: K(+)
  Regulation: Mycophenolic acid (MPA) is a non-competitive inhibitor that prevents formation of the closed enzyme conformation by binding to the same site as the amobile flap. In contrast, mizoribine monophosphate (MZP) is a competitive inhibitor that induces the closed conformation. MPA is a potent inhibitor of mammalian IMPDHs but a poor inhibitor of the bacterial enzymes. MZP is a more potent inhibitor of bacterial IMPDH.
  Evidence for the pathway: by sequence model
